MNXR184413: reaction in the MetaNetX namespace

Reaction: cocaine + ethanol = Cocaethylene
Not balanced or not checked.

The same reaction in each source database:
- ModelSEED rxn42088: Ethanol + Cocaine = Cocaethylene
